Reaction: 3 S-adenosyl-L-homocysteine (MNXM1102167) + 3 H(+) (MNXM1) + Peptide diphthine (MNXM735381) = 3 S-adenosyl-L-methionine (MNXM1363767) + Peptide 2-(3-carboxy-3-aminopropyl)-L-histidine (MNXM728560)
Mass and charge balanced.
Compounds:
- S-adenosyl-L-homocysteine (MNXM1102167; chebi:57856), C14H20N6O5S, charge 0, SMILES NC1=NC=NC2=C1N=CN2[C@@H]1O[C@H](CSCC[C@H]([NH3+])C(=O)[O-])[C@@H](O)[C@H]1O
- H(+) (MNXM1; mnx:PROTON), H, charge 1, SMILES [H+]
- Peptide diphthine (MNXM735381; keggC:C01573), C14H21N5O4*2, charge 0, SMILES [*]NC(=O)[C@H](CC1=CNC(CC[C@@H](C(=O)[O-])[N+](C)(C)C)=N1)NC([*])=O
- S-adenosyl-L-methionine (MNXM1363767; chebi:59789), C15H23N6O5S, charge 1, SMILES C[S+](CC[C@H]([NH3+])C(=O)[O-])C[C@H]1O[C@@H](N2C=NC3=C2N=CN=C3N)[C@H](O)[C@@H]1O
- Peptide 2-(3-carboxy-3-aminopropyl)-L-histidine (MNXM728560; keggC:C04441), C11H15N5O4*2, charge 0, SMILES [*]NC(=O)[C@H](CC1=CNC(CC[C@H](N)C(=O)O)=N1)NC([*])=O

The same reaction in each source database:
- KEGG: 3 S-Adenosyl-L-methionine + Peptide 2-(3-carboxy-3-aminopropyl)-L-histidine <=> 3 S-Adenosyl-L-homocysteine + Peptide diphthine

Names: S-adenosyl-L-methionine:2-(3-carboxy-3-aminopropyl)-L-histidine-[translation elongation factor 2] methyltransferase; diphthine synthase
EC numbers: 2.1.1.98 (diphthine synthase)
Source identifiers: KEGG R10306
MetaNetX MNXR113662
